Ortholog: microRNA 146
KEGG ortholog K17012
Symbol: MIR146

Pathways
* MicroRNAs in cancer (map05206)

Functional classification
* KEGG Orthology (KO) > Brite Hierarchies > Protein families: signaling and cellular processes > Exosome
* KEGG Orthology (KO) > Brite Hierarchies > RNA family > Non-coding RNAs
* Exosome > Exosomal RNA > Exosomal RNA of breast milk
* Exosome > Exosomal RNA > Exosomal RNA of renal carcinoma cells
* Exosome > Exosomal RNA > Exosomal RNA of lung cancer cells
* Non-coding RNAs > Other eukaryotic RNA > Micro RNA

Genes in model organisms
* Homo sapiens (human): MIR146A, MIR146B
* Mus musculus (house mouse): Mir146, Mir146b
* Rattus norvegicus (rat): Mir146b, Mir146a
* Danio rerio (zebrafish): dre-mir-146b-1, mir146a

References
* Labbaye C and Testa U. The emerging role of MIR-146A in the control of hematopoiesis, immune function and cancer. J Hematol Oncol 5:13 (2012) doi:10.1186/1756-8722-5-13
* Geraldo MV et al. MicroRNA miR-146b-5p regulates signal transduction of TGF-beta by repressing SMAD4 in thyroid cancer. Oncogene 31:1910-22 (2012) doi:10.1038/onc.2011.381
